Kinetic measurements of one enzymatic reaction
Acetogenium kivui: pyruvate synthase (EC 1.2.7.1), A0A097APA2. Source: The pyruvate:ferredoxin oxidoreductase of the thermophilic acetogen, Thermoanaerobacter kivui (PMID 33660937).
  - reverse direction; cofactor Thiamine diphosphate
  - reverse direction

Reaction: CO2 + Acetyl-CoA + Reduced ferredoxin <-> Pyruvate + Coenzyme A + Oxidized ferredoxin (SABIO-RK)